Methotrexate pathway
Genetic determinants for methotrexate response in juvenile idiopathic arthritis. Serena Pastore, et al. Front Pharmacol. 2015;6:52. PMC4369651, FIGURE 1

Methotrexate pathway. Methotrexate and its active polyglutamate metabolites interfere with several intracellular metabolic processes in particular one-carbon metabolism and de novo purine and pyrimidine synthesis, by inhibiting the activity of key enzymes such as DHFR, ATIC, and TYMS. This antimetabolic effect may lead to alteration in intracellular nucleotide pools and increased adenosine release, determining the anti-rheumatic effect of methotrexate. ABCs, ATP-binding cassette transporters; AMP, adenosine monophosphate; ATIC, adenosine ribonucleotide transformylase; DHFR, dihydrofolate reductase; FPGS, folylpolyglutamate synthase; GGH, gamma-glutamyl hydrolase; IMP, inosine monophosphate; ITP: inosine triphosphate; ITPA, inosine triphosphate-pyrophosphatase; SLC19A1, solute carrier family 19 member 1; TYMS, thymidylate synthetase.

Candidate Homo sapiens genes, from OCR of the figure and alias matching: SLC19A1, FPGS, GGH, TYMS, ITPA, ATIC, DHFR
